Nitric Oxide Is Associated With Heterosis of Salinity Tolerance in Brassica napus L.
Nitric Oxide Is Associated With Heterosis of Salinity Tolerance in Brassica napus L. Yihua Zhang, et al. Front Plant Sci. 2021;12:649888. PMC8194068, F8

Schematic diagram of the potential role of NO in the heterosis of B. napus against salt stress at the proteomic and physiological levels. A rapid response of NO production catalyzed by NIA1/2 in hybrid is induced in response to salt stress. NO might control TCA cycle metabolism pathway, thus providing the energy and carbon skeleton for the protein synthesis related to chlorophyll and proline biosynthesis. Finally, salinity toxicity was alleviated. T bars, inhibition.
